Organism: Escherichia coli K-12 MG1655
Location: Cell inner membrane; Multi-pass membrane protein
General function: Involved in sodium ion transmembrane transporter activity
Specific function: Catalyzes the sodium-dependent uptake of extracellular pantothenate

Metabolites:
Pantothenic acid; Sodium

Gene Ontology:
Component: cell part; integral to membrane; intrinsic to membrane; membrane; membrane part
Function: alkali metal ion binding; binding; cation binding; cation transmembrane transporter activity; inorganic cation transmembrane transporter activity; ion binding; ion transmembrane transporter activity; metal ion binding; monovalent inorganic cation transmembrane transporter activity; pantothenate transporter activity; sodium ion binding; sodium ion transmembrane transporter activity; substrate-specific transmembrane transporter activity; transmembrane transporter activity; transporter activity; vitamin transporter activity
Process: cation transport; establishment of localization; ion transport; monovalent inorganic cation transport; pantothenate transmembrane transport; sodium ion transport; transmembrane transport; transport; vitamin transmembrane transport; vitamin transport

References:
PMID 9278503, PMID 15919996, PMID 16738553, PMID 2193919, PMID 8226664

Protein: Sodium/pantothenate symporter (panF, b3258, UniProt P16256); also called Pantothenate permease